Organism: Hahella chejuensis (strain KCTC 2396)

Member: Bifunctional protein FolD, gene folD (HCH_02155), UniProt Q2SK39, EC 1.5.1.5, 3.5.4.9
  (6R)-5,10-methylene-5,6,7,8-tetrahydrofolate + NADP(+) = (6R)-5,10-methenyltetrahydrofolate + NADPH [RHEA:22812]
  (6R)-5,10-methenyltetrahydrofolate + H2O = (6R)-10-formyltetrahydrofolate + H(+) [RHEA:23700]
  Function: Catalyzes the oxidation of 5,10-methylenetetrahydrofolate to 5,10-methenyltetrahydrofolate and then the hydrolysis of 5,10-methenyltetrahydrofolate to 10-formyltetrahydrofolate.
  Evidence for the pathway: by sequence model
Member: Serine hydroxymethyltransferase 1, gene glyA1 (HCH_03860), UniProt Q2SFI7, EC 2.1.2.1
  (6R)-5,10-methylene-5,6,7,8-tetrahydrofolate + glycine + H2O = (6S)-5,6,7,8-tetrahydrofolate + L-serine [RHEA:15481]
  Cofactors: pyridoxal 5'-phosphate
  Location: Cytoplasm
  Evidence for the pathway: by sequence model
Member: Serine hydroxymethyltransferase 2, gene glyA2 (HCH_05959), UniProt Q2S9R4, EC 2.1.2.1
  (6R)-5,10-methylene-5,6,7,8-tetrahydrofolate + glycine + H2O = (6S)-5,6,7,8-tetrahydrofolate + L-serine [RHEA:15481]
  Cofactors: pyridoxal 5'-phosphate
  Location: Cytoplasm
  Evidence for the pathway: by sequence model

Pathway: tetrahydrofolate interconversion (one-carbon metabolism) in Hahella chejuensis (strain KCTC 2396).
